A mathematical model

Compartments: Cell (size 1)

Species
- Myc: initial 0; NCIT:C18538
- E2F: initial 0; NCIT:C129647
- CycD: initial 0; NCIT:C104194
- CycE: initial 0; NCIT:C104197
- Rb: initial 0.55
- Phosphorylated Rb: symbol Phosphorylated_Rb; initial 0
- Rb-E2F complex: symbol Rb_E2F_complex; initial 0; GO:0035189
- serum: initial 2; NCIT:C13325

Reactions
1. For Myc: (nothing) => Myc
   modifier: serum
   rate = Cell * Rate_Law_for_For_M__1__1(KS, Myc, dM, kM, serum)
   NCIT:C75947, NCIT:C61408
2. For E2F: (nothing) => E2F
   modifiers: Myc, CycD, Rb-E2F complex, CycE, Rb
   rate = Cell * Rate_Law_for_For_E__1__1(CycD, CycE, E2F, KCD, KCE, KE, KM, Myc, Rb, Rb_E2F_complex, dE, kE, kP1, kP2, kRE, kb, kpfb)
   NCIT:C75947, NCIT:C61408
3. For CycD: (nothing) => CycD
   modifiers: Myc, serum
   rate = Cell * Rate_Law_for_For_CD_1(CycD, KM, KS, Myc, dCD, kCD, kCDS, serum)
   NCIT:C75947, NCIT:C61408
4. for CycE: (nothing) => CycE
   modifier: E2F
   rate = Cell * Rate_Law_for_for_CE_1(CycE, E2F, KE, dCE, kCE)
   NCIT:C75947, NCIT:C61408
5. For Rb: (nothing) => Rb
   modifiers: Phosphorylated Rb, E2F, CycD, CycE
   rate = Cell * Rate_Law_for_For_R_1(CycD, CycE, E2F, KCD, KCE, KRP, Phosphorylated_Rb, Rb, dR, kDP, kP1, kP2, kR, kRE)
   NCIT:C75947, NCIT:C61408
6. for Phosphorylated Rb: (nothing) => Phosphorylated Rb
   modifiers: CycD (raises the rate), Rb (raises the rate), CycE (raises the rate), Rb-E2F complex (raises the rate)
   rate = Cell * Rate_Law_for_for_RP__1__1(CycD, CycE, KCD, KCE, Phosphorylated_Rb, Rb, Rb_E2F_complex, dRP, kP1, kP2)
   GO:0016310, NCIT:C75947, GO:0016311
7. for Rb-E2F complex: (nothing) => Rb-E2F complex
   modifiers: CycD (lowers the rate), CycE (raises the rate)
   rate = Cell * Rate_Law_for_for_RE__1__1(CycD, CycE, KCD, KCE, Rb_E2F_complex, dRE, kP1, kP2, kRE)
   NCIT:C75947

Functions
- Rate_Law_for_For_M__1__1(KS, Myc, dM, kM, serum) = kM * Myc / (KS + serum) - dM * Myc
- Rate_Law_for_For_CD_1(CycD, KM, KS, Myc, dCD, kCD, kCDS, serum) = kCD * Myc / (KM + Myc) + kCDS * serum / (KS + serum) - dCD * CycD
- Rate_Law_for_For_E__1__1(CycD, CycE, E2F, KCD, KCE, KE, KM, Myc, Rb, Rb_E2F_complex, dE, kE, kP1, kP2, kRE, kb, kpfb) = kE * (kpfb + Myc / (KM + Myc)) * E2F / (KE + E2F) + kb * Myc / (KM + Myc) + kP1 * CycD * Rb_E2F_complex / (KCD + Rb_E2F_complex) + kP2 * CycE * Rb_E2F_complex / (KCE + Rb_E2F_complex) - dE * E2F - kRE * Rb * E2F
- Rate_Law_for_for_CE_1(CycE, E2F, KE, dCE, kCE) = kCE * E2F / (KE + E2F) - dCE * CycE
- Rate_Law_for_For_R_1(CycD, CycE, E2F, KCD, KCE, KRP, Phosphorylated_Rb, Rb, dR, kDP, kP1, kP2, kR, kRE) = kR + kDP * Phosphorylated_Rb / (KRP + Phosphorylated_Rb) - kRE * Rb * E2F - kP1 * CycD * Rb / (KCD + Rb) - kP2 * CycE * Rb / (KCE + Rb) - dR * Rb
- Rate_Law_for_for_RP__1__1(CycD, CycE, KCD, KCE, Phosphorylated_Rb, Rb, Rb_E2F_complex, dRP, kP1, kP2) = kP1 * CycD * Rb / (KCD + Rb) + kP2 * CycE * Rb / (KCE + Rb_E2F_complex) + kP1 * CycD * Rb_E2F_complex / (KCD + Rb_E2F_complex) + kP2 * CycE * Rb_E2F_complex / (KCE + Rb_E2F_complex) - dRP * Phosphorylated_Rb
- Rate_Law_for_for_RE__1__1(CycD, CycE, KCD, KCE, Rb_E2F_complex, dRE, kP1, kP2, kRE) = kRE - kP1 * CycD * Rb_E2F_complex / (KCD + Rb_E2F_complex) + kP2 * CycE * Rb_E2F_complex / (KCE + Rb_E2F_complex) - dRE * Rb_E2F_complex
- Rate_Law_for_For_CD_0(kCD, M, KM, kCDS, S, KS, dCD, CD) = kCD * M / (KM + M) + kCDS * S / (KS + S) - dCD * CD
- Rate_Law_for_for_CE_0(kCE, E, KE, dCE, CE) = kCE * E / (KE + E) - dCE * CE
- Rate_Law_for_For_R_0(kR, kDP, RP, KRP, kRE, R, E, kP1, CD, KCD, kP2, CE, KCE, dR) = kR + kDP * RP / (KRP + RP) - kRE * R * E - kP1 * CD * R / (KCD + R) - kP2 * CE * R / (KCE + R) - dR * R
- Rate_Law_for_For_M__1_0(kM, M, KS, S, dM) = kM * M / (KS + S) - dM * M
- Rate_Law_for_For_E__1_0(kE, kpfb, M, KM, E, KE, kb, kp1, CD, RE, KCD, kp2, CE, KCE, dE, kRE, R) = kE * (kpfb + M / (KM + M)) * E / (KE + E) + kb * M / (KM + M) + kp1 * CD * RE / (KCD + RE) + kp2 * CE * RE / (KCE + RE) - dE * E - kRE * R * E
- Rate_Law_for_for_RE__1_0(kRE, kP1, CD, KCD, kP2, CE, RE, KCE, dRE) = kRE - kP1 * CD * RE / (KCD + RE) + kP2 * CE * RE / (KCE + RE) - dRE * RE
- Rate_Law_for_for_RP__1_0(kP1, CD, R, KCD, kP2, CE, KCE, RE, dRP, RP) = kP1 * CD * R / (KCD + R) + kP2 * CE * R / (KCE + RE) + kP1 * CD * RE / (KCD + RE) + kP2 * CE * RE / (KCE + RE) - dRP * RP

Parameters
kE = 0.4; kM = 1; kCD = 0.03; kCDS = 0.45; kR = 0.18; kRE = 180; kb = 0.003; KS = 0.5; kCE = 0.35; dM = 0.7; dE = 0.25; dCD = 1.5
dCE = 1.5; dR = 0.06; dRP = 0.06; dRE = 0.03; kP1 = 18; kP2 = 18; kDP = 3.6; KM = 0.15; KE = 0.15; KCD = 0.92; KCE = 0.92; KRP = 0.01
kpfb = 4

Events
- Serum Pulse: when time > 5, set serum = 0.28

This is Schwarz2018-Cdk Activity Threshold Determines Passage through the Restriction Point (BioModels BIOMD0000000918, file Schwarz2018_orignal.xml).

Publication: PMID 29351845
Annotated as: NCIT:C18689, NCIT:C12958

At the restriction point (R), mammalian cells irreversibly commit to divide. R has been viewed as a point in G1 that is passed when growth factor signaling initiates a positive feedback loop of Cdk activity. However, recent studies have cast doubt on this model by claiming R occurs prior to positive feedback activation in G1 or even before completion of the previous cell cycle. Here we reconcile these results and show that whereas many commonly used cell lines do not exhibit a G1 R, primary fibroblasts have a G1 R that is defined by a precise Cdk activity threshold and the activation of cell-cycle-dependent transcription. A simple threshold model, based solely on Cdk activity, predicted with more than 95% accuracy whether individual cells had passed R. That a single measurement accurately predicted cell fate shows that the state of complex regulatory networks can be assessed using a few critical protein activities.